Organism: Xylella fastidiosa (strain M12)

Sub-pathway: L-methionine from L-homocysteine (MetE route)
Step 1 of 1: 5-methyltetrahydropteroyltriglutamate--homocysteine methyltransferase, gene metE (Xfasm12_1465), UniProt B0U3F5, EC 2.1.1.14
  5-methyltetrahydropteroyltri-L-glutamate + L-homocysteine = tetrahydropteroyltri-L-glutamate + L-methionine [RHEA:21196]
  Cofactors: Zn(2+)
  Evidence for the pathway: by sequence model

Pathway: L-methionine biosynthesis via de novo pathway (amino-acid biosynthesis) in Xylella fastidiosa (strain M12).
